Slc19a3 (MGI:MGI:1931307)
Organism: Mus musculus
Type: Gene Ontology causal activity model

Annotated activities:
- Slc19a3 acts causally upstream of or within thiamine transport [PMID 11731220]
- Slc19a3 acts causally upstream of or within not folic acid transport [PMID 11731220]
- Slc19a3 has not folic acid transmembrane transporter activity [PMID 11731220]
- Slc19a3 has thiamine transmembrane transporter activity [PMID 11731220]
Other statements:
- Slc19a3 (located in plasma membrane) [PMID 11136550]